MNXR205875: reaction in the MetaNetX namespace

Reaction: D-glucuronate + ketoprofen + H(+) = Ketoprofen glucuronide + H2O
Mass and charge balanced.

The same reaction in each source database:
- VMH KPROFEN_GLC_GLCAASE: Water + Ketoprofen Glucuronide => h + D-glucuronate + Ketoprofen (2-(3-Benzoylphenyl)Propionic Acid)
- VMH KPROFEN_GLC_GLCAASEe: Water + Ketoprofen Glucuronide => D-glucuronate + h + Ketoprofen (2-(3-Benzoylphenyl)Propionic Acid)
- VMH KPROFEN_GLC_GLCAASEepp: Water + Ketoprofen Glucuronide => D-glucuronate + h + Ketoprofen (2-(3-Benzoylphenyl)Propionic Acid)
